RSA centrosome-targeting complex
Organism: Caenorhabditis elegans
Complex Portal accession: CPX-1357
Also called: RSA complex; RSA-PP2A complex

Serine/threonie phosphatase complex specifically localized to the centrosome. Required for the regulation of microtubule outgrowth from centrosomes and also for mitotic spindle assembly by ensuring the stability of kinetochore microtubules. May regulate microtubule outgrowth from centrosomes by restricting the levels of the microtubule destabilizer klp-7 (Q9XU12) at centrosomes and mitotic spindle assembly by targeting the Aurora kinase activator tpxl-1 (G5EDE7) to centrosomes. rsa-2 is required to recruit rsa-1 to the centrosome, but both regulatory subunits rsa-1 and rsa-2 are required for targeting let-92 to the centrosome. Furthermore, rsa-2 may act as a linker protein, connecting the core centrosomal protein spd-5 to let-92 via rsa-1.

Properties: The complex consists of a common heterodimeric core enzyme, composed of catalytic subunit let-92 (serine/threonine protein phosphatase), and constant regulatory subunit paa-1, that associates with a variety of regulatory subunits which confer distinct properties to the holoenzyme. In this complex the core holoenzyme interacts with the regulatory subunits rsa-1, rsa-2 and spd-5.

Gene Ontology: mitotic spindle organization (GO:0007052); centrosome (GO:0005813); protein phosphatase type 2A complex (GO:0000159); phosphoprotein phosphatase activity (GO:0004721)

Components:
- manganese(2+) (CHEBI:29035)
- rsa-2 (Regulator of spindle assembly protein 2, UniProt G5EFV3)
- let-92 (Serine/threonine-protein phosphatase 2A catalytic subunit, UniProt G5EGK8)
- rsa-1 (Serine/threonine-protein phosphatase 2A regulatory subunit rsa-1, UniProt O02217)
- spd-5 (Spindle-defective protein 5, UniProt P91349)
- paa-1 (Probable serine/threonine-protein phosphatase PP2A regulatory subunit, UniProt Q09543)

EC: 3.1.3.16
Evidence: physical interaction evidence used in manual assertion (ECO:0000353); intact:EBI-1187468
References: PMID 23336080, PMID 17218259